MNXR202855: reaction in the MetaNetX namespace

Reaction: Li(+) (MNXM2690) [side 1] = Li(+) (MNXM2690) [side 2]
Mass and charge balanced. Transport between compartments.
Compounds:
- Li(+) (MNXM2690; chebi:49713), Li, charge 1, SMILES [Li+]

The same reaction in each source database:
- Rhea 78551: Li(+)(in) = Li(+)(out)
